Kinetic measurements of one enzymatic reaction
Methylacidiphilum fumariolicum: alcohol dehydrogenase (cytochrome c) (EC 1.1.2.8), xoxF (I0JWN7). Source: Similar but Not the Same: First Kinetic and Structural Analyses of a Methanol Dehydrogenase Containing a Europium Ion in the Active Site (PMID 29524328).
  - forward direction; cofactor PQQ

Reaction: Eu3+ + Methanol dehydrogenase <-> Enzyme-Eu3+ complex (SABIO-RK)